OptFlux repository model iAP358: Aspartate metabolism
Organism: an organism that the file does not name
6 reactions.

1. racD (racD_1)
   L-aspartate <=> D-aspartate  (cytoplasm)

2. asnB (asnB_1)
   ATP + L-glutamine + L-aspartate => L-asparagine + AMP + L-glutamate + diphosphate  (cytoplasm)

3. ansB (ansB_1)
   L-asparagine + H2O => L-aspartate + NH3  (cytoplasm)

4. aspC (aspC_1)
   oxaloacetate + L-glutamate <=> 2-oxoglutarate + L-aspartate  (cytoplasm)

5. aspB (aspB_1)
   oxaloacetate + L-glutamate <=> 2-oxoglutarate + L-aspartate  (cytoplasm)

6. asnH (asnH_1)
   ATP + L-glutamine + L-aspartate => L-asparagine + AMP + L-glutamate + diphosphate  (cytoplasm)